ddx58 (ZFIN:ZDB-GENE-090821-7)
Organism: Danio rerio
Type: Gene Ontology causal activity model

Annotated activities:
- rigi acts causally upstream of or within defense response to virus [direct assay: PMID 25524497]
- rigi acts causally upstream of or within cytokine-mediated signaling pathway [direct assay: PMID 25265425]
- rigi acts causally upstream of or within positive regulation of non-canonical NF-kappaB signal transduction [direct assay: PMID 25265425]
- rigi acts causally upstream of or within type I interferon-mediated signaling pathway [mutant phenotype: PMID 25634257]
- rigi acts causally upstream of or within RIG-I signaling pathway [direct assay: PMID 25524497]
- rigi acts causally upstream of or within regulation of DNA-templated transcription [direct assay: PMID 27235368]
- rigi has protein binding; input nod2 [physical interaction: PMID 27235368]
Other statements:
- rigi (located in cytosol) [direct assay: PMID 25524497]
- rigi (located in nucleus) [direct assay: PMID 25524497]